MNXR167472: reaction in the MetaNetX namespace

Reaction: a fatty acid (MNXM1371144) + a 2-acylglycerol (MNXM734332) = a 2,3-diacyl-sn-glycerol (MNXM145587) + H2O (WATER)
Not balanced or not checked.
Compounds:
- a fatty acid (MNXM1371144; chebi:28868), CO2*, charge -1, SMILES [*]C(=O)[O-]
- a 2-acylglycerol (MNXM734332; chebi:17389), C4H7O4*, charge 0, SMILES [*]C(=O)OC(CO)CO
- a 2,3-diacyl-sn-glycerol (MNXM145587; chebi:75524), C5H6O5*2, charge 0, SMILES [*]C(=O)OC[C@@H](CO)OC([*])=O
- H2O (WATER; mnx:WATER), H2O, charge 0, SMILES [H]O[H]

The same reaction in each source database:
- Rhea 38483: a 2,3-diacyl-sn-glycerol + H2O = a 2-acylglycerol + a fatty acid + H(+)
